Signed pathway graph from Reactome. Organism: Homo sapiens.

ATP activates or gives rise to (+) dATP; ADP
H+ activates or gives rise to (+) TXN; TPN
TPNH activates or gives rise to (+) TXN; TPN
dGTP activates or gives rise to (+) dADP
nucleoside diphosphate kinase A,B heterohexamer activates or gives rise to (+) ADP
ribonucleotide reductase activates or gives rise to (+) dADP
thioredoxin reductase holoenzyme activates or gives rise to (+) TPN
ADP activates or gives rise to (+) H2O; TXN; dADP
TXN activates or gives rise to (+) TPN; H2O; TXN; dADP
dADP activates or gives rise to (+) dATP; ADP
dATP inhibits (-) dADP

Genes (1): TXN

Pathway: dATP formation